Pathway: AMP biosynthesis via salvage pathway
Organism: Lacticaseibacillus paracasei (strain ATCC 334 / BCRC 17002 / CCUG 31169 / CIP 107868 / KCTC 3260 / NRRL B-441) (Lactobacillus paracasei)

Class: Purine metabolism

Sub-pathway: AMP from adenine
Step 1 of 1: Adenine phosphoribosyltransferase, gene apt (LSEI_1557), UniProt Q038P1, EC 2.4.2.7
  AMP + diphosphate = 5-phospho-alpha-D-ribose 1-diphosphate + adenine [RHEA:16609]
  Location: Cytoplasm
  Function: Catalyzes a salvage reaction resulting in the formation of AMP, that is energically less costly than de novo synthesis.
  Evidence for the pathway: by sequence model
